Automatic matches of the figure's words to Homo sapiens gene names (unchecked): SAG, BAAT, CTSB, HDAC2, IL18, HIF1A, SLC25A5, SLC22A5, ENO2, SOX3, PFKM, LDHA, PPARA

Caption: Integrated transcriptomic and metabolome analysis provides unique insights into pathways that are associated with retinoblastoma. (A) Differentially accumulated metabolites identified in Rb vitreous were mapped onto the KEGG global metabolome map associated with Rb. The nodes in the figure represent metabolic compounds. Edges are enzymatic transformations. Highlighted nodes represent the differentially accumulated metabolites identified in Rb vitreous. p < 0.05, FC > 2; upregulated (in red), p < 0.05, FC < 2; downregulated (in green). Edges highlighted in violet represent the glycolysis/gluconeogenesis map in Rb. Edges highlighted in yellow represent the fatty acid metabolism-related enzyme map in Rb. Edges in pink represent the amino-acid metabolism map in Rb. Edges in green represent the pentose phosphate pathway enzymes in Rb. (B) Integration of transcriptomic and metabolomic interaction network. Circular nodes indicate differentially regulated genes identified from the microarray; (in green as downregulated set: p < 0.05, FC < 2; in red as upregulated set: p < 0.05, FC > 2. Square blue nodes indicate differentially accumulated metabolites from metabolomics analysis (p < 0.05). Blue square nodes indicate upregulated metabolites (FC > 2), and yellow square nodes indicate downregulated metabolites (FC < 2).
Paper: Integrated Analysis of Cancer Tissue and Vitreous Humor from Retinoblastoma Eyes Reveals Unique Tumor-Specific Metabolic and Cellular Pathways in Advanced and Non-Advanced Tumors. Vishnu Suresh Babu, et al. Cells. 2022 May;11(10):1668. PMC9139581, F5
Pathway figure: Integrated Analysis of Cancer Tissue and Vitreous Humor from Retinoblastoma Eyes Reveals Unique Tumor-Specific Metabolic and Cellular Pathways in Advanced and Non-Advanced Tumors
